EC 2.7.11.11: cAMP-dependent protein kinase (BRENDA) (part 2 of 9)
KM in Homo sapiens: steady-state kinetics, second order rate constants, for the catalytic subunit [Kuznetsov 2004]; kinetics for catalytic subunit Cgamma [Zhang 2004]; 0.0125 mM for Kemptide (pH 7.0, 30°C, recombinant catalytic subunit Cgamma) [Zhang 2004]; 0.0253 mM for RFARKGSLREKNV (pH 7.0, 30°C, recombinant catalytic subunit Cgamma) [Zhang 2004]; 0.0333 mM for RKRSRAE (pH 7.0, 30°C, recombinant catalytic subunit Cgamma) [Zhang 2004]; 0.0333 mM for RKRSRKE (pH 7.0, 30°C, recombinant catalytic subunit Cgamma) [Zhang 2004]; 0.0503 mM for RRLSSLRA (pH 7.0, 30°C, recombinant catalytic subunit Cgamma) [Zhang 2004]; 0.00974 mM for Kemptide (25°C, pH 7.4, wild-type enzyme) [Luzi 2018]; 0.0169 mM for ATP (25°C, pH 7.4, wild-type enzyme) [Luzi 2018]; 0.0276 mM for ATP (25°C, pH 7.4, mutant enzyme L205R) [Luzi 2018]; 0.0609 mM for Kemptide (25°C, pH 7.4, mutant enzyme L205R) [Luzi 2018]
kcat in Homo sapiens: 2.15 s-1 for ATP (25°C, pH 7.4, mutant enzyme L205R) [Luzi 2018]; 6.03 s-1 for ATP (25°C, pH 7.4, wild-type enzyme) [Luzi 2018]; 7.5 s-1 for Kemptide (25°C, pH 7.4, mutant enzyme L205R) [Luzi 2018]; 14.5 s-1 for Kemptide (25°C, pH 7.4, wild-type enzyme) [Luzi 2018]
kcat/KM in Homo sapiens: 77.9 mM-1 s-1 for ATP (25°C, pH 7.4, mutant enzyme L205R) [Luzi 2018]; 123.2 mM-1 s-1 for Kemptide (25°C, pH 7.4, mutant enzyme L205R) [Luzi 2018]; 356.8 mM-1 s-1 for ATP (25°C, pH 7.4, wild-type enzyme) [Luzi 2018]; 1488.7 mM-1 s-1 for Kemptide (25°C, pH 7.4, wild-type enzyme) [Luzi 2018]
Specific activity in Homo sapiens: 0.31 µmol/min/mg (purified recombinant catalytic subunit Cgamma, substrate Kemptide) [Zhang 2004]; 0.81 µmol/min/mg (purified recombinant catalytic subunit Cgamma, substrate histone) [Zhang 2004]
Function in Homo sapiens: malfunction (combined inhibition of the androgen receptor and the regulatory subunit I alpha of PKA with small interference RNAs significantly increases the growth-inhibitory and proapoptotic effects of androgen receptor knockdown. Downregulating PKA RIalpha is sufficient to inhibit PKA signaling and also impairs androgen receptor expression and activation. Depletion of PKA RIalpha also potentiates the antiproliferative effect of the antiandrogen bicalutamide in androgen-sensitive LNCaP cells) [Desiniotis 2010]; NDUFS4 mutations result in defective assembly of complex I with severe effects on the respiratory chain, mouse model NDUFS4 point mutations and phenotypes, overview [Papa 2010]; physiological function (the cAMP-dependent protein kinase regulates post-translational processing and expression of complex I subunits in mammalian cells, it promotes the activity of complex I and lowers reactive oxygen species level in mammalian cell cultures, overview. cAMP-dependent phosphorylation of the NDUFS4 subunit of the complex promotes the import in mitochondria of this nuclear encoded protein) [Papa 2010]; physiological function (dopamine receptor-mediated activation of protein kinase A negatively modulates nicotinic neurotransmission in prefrontal cortical interneurons, which may be a contributing mechanism of dopamine modulation of cognitive behaviours such as attention or working memory) [Komal 2015]; physiological function (the cAMP-dependent protein kinase downregulates glucose-6-phosphatase expression through retinoic acid related orphan receptor alpha (RORalpha) and steroid receptor coactivator 2 (SRC-2) coactivator transcriptional activity) [Madsen 2016]; evolution (exploration and elucidation of the evolution of the alternative 5' exons and the splicing pattern giving rise to the numerous PKA catalytic subunit isoforms. Alignment of the segments encoded by Calpha1- and Cbeta1-specific 5'exons) [Soberg 2017]
Localisation in Homo sapiens: cytosol (subunit RIalpha localizes at the membrane/cytosolic area, subunit RIIalpha is concentrated around the Golgi-centrosomal area, subunits Calpha1 and Cbeta2 in colocalized with RIalpha and RIIalpha) [Orstavik 2005]; cytosol [Rapacciuolo 2003, Papa 2010]; the enzyme binds to and colocalizes with the kinase-anchoring protein gravin in the neuronal cortex membrane which is enriched in the inner peripheral cortex in close proximity to the plasma membrane [Piontek 2003]; cytoplasm [Gardner 2004]; microtubule [Zhang 2006]; mitochondrion [Humphries 2007, Papa 2010]; membrane (cAMP/PKA-dependent anx 2S100A10 complex) [Borthwick 2007]
Source tissue in Homo sapiens: sperm [Agustin 2000, Desseyn 2000]; testis [Reinton 1998]; HEK-293 cell (embryonic kidney cell) [Soulsby 2005]; JURKAT cell [Orstavik 2005]; NTERA-2 cell [Orstavik 2005]; T-cell [Orstavik 2005]; T-lymphocyte [Orstavik 2005]; HEK-293 cell [Rapacciuolo 2003, Alfthan 2004, Gardner 2004, Horner 2005, Takahashi 2017]; NT2-N cell (precursor-like neuronal cells and differentiated NT2 cells, model neurons) [Piontek 2003]; adrenal cortex [Sewer 2003]; NCI-H295R cell (adrenocortical cells) [Sewer 2003]; heart [Viste 2005]; 2008 cell (ovarian cancer cell line) [D'Souza 2005]; A-2780 cell (ovarian cancer cell line) [D'Souza 2005]; BG-1 cell (ovarian cancer cell line) [D'Souza 2005]; CAOV-3 cell (ovarian cancer cell line) [D'Souza 2005]; HEY cell (ovarian cancer cell line) [D'Souza 2005]; HOSE-B cell (immortilized ovarian surface epithelial cell line) [D'Souza 2005]; IGROV-1 cell (ovarian cancer cell line) [D'Souza 2005]; high PKA activity in ovarian cancer cells [D'Souza 2005]; OVCA-420 cell (ovarian cancer cell line) [D'Souza 2005]; OVCA-429 cell (ovarian cancer cell line) [D'Souza 2005]; OVCA-432 cell (ovarian cancer cell line) [D'Souza 2005]; OVCA-433 cell (ovarian cancer cell line) [D'Souza 2005]; OVCAR-2 cell (ovarian cancer cell line) [D'Souza 2005]; OVCAR-3 cell (ovarian cancer cell line) [D'Souza 2005]; OVCAR-4 cell (ovarian cancer cell line) [D'Souza 2005]; OVCAR-5 cell (ovarian cancer cell line) [D'Souza 2005]; UCI-101 cell (ovarian cancer cell line) [D'Souza 2005]; retinal rod [Horner 2005]; brain [Zhang 2006, Larsen 2008]; HeLa cell [Lee 2004, Humphries 2007, Papa 2010]; WI-38 cell (fetal lung fibroblast-like cell line) [Howe 2005]; neutrophil (from sickle cell disease patients) [Conran 2007]; epithelium (nasal) [Borthwick 2007]; mesenchymal stem cell [Kleiveland 2008]; NT2-N cell [Larsen 2008]; HUVEC cell [Islam 2008]; NCI-H295R cell [Dammer 2008]; tsA-201 cell [Chatelier 2008]; Huh-7.5 cell [Farquhar 2008]; choriocarcinoma cell [Das 2008]; JAR cell [Das 2008]; D1-HEK-293 cell (HEK-293 cells that stably express D1 receptors) [Dai 2008]; DU-145 cell [Desiniotis 2010]; LNCaP cell [Desiniotis 2010]; prostate cancer cell line [Desiniotis 2010]; bone marrow cell (mesenchymal cell) [Papa 2010]; fibroblast (adut skin and NHDF neonatal human dermal fibroblasts) [Papa 2010]; HEK-293T cell [Komal 2015]; NB-4 cell [Liu 2015]; NB4-LR1 cell [Liu 2015]; NB4-LR2 cell [Liu 2015]; adrenal adenoma cell (of patients with adrenocorticotropic hormone-independent Cushing's syndrome) [Luzi 2018]
Source tissue in Homo sapiens: Hep-G2 cell [Madsen 2016]
Post-translational modification in Homo sapiens: unmyristylated Calpha2 may be essential for fertility in the male [Desseyn 2000]; phosphoprotein (activation loop phosphorylation at Thr197 regulates the enzyme's catalytic activity, molecular mechanism, classical molecular dynamics simulations and ab initio QM/MM calculations are carried out on the wild-type PKA-Mg2+- ATP-substrate complex and its dephosphorylated mutant, T197A, overview) [Cheng 2006]
Variants in Homo sapiens: construction and expression of a mouse mutant beta-adrenergic receptor lacking the PKA phosphorylation sites in HEK-293 cells, and coexpression of murine GFP-tagged beta-arrestin [Rapacciuolo 2003]; construction and expression of enzyme with inactive cAMP binding sites at the regulatory subunits resulting in impaired beta1-adrenergic receptor recycling in recombinant HEK-293 cells, overview [Gardner 2004]; R165A (site-directed mutagenesis, the mutant cannot be phosphorylated at Thr197 of the activation loop, molecular dynamics simulations, overview) [Cheng 2006]; T197A (site-directed mutagenesis, the side-chain conformations of the P-site Ser in the R165A mutant are similar to that in the wild-type PKA, although the replacement of Arg165 with Ala disconnects the interactions between the pThr 197 and the active site, molecular dynamics simulations, overview) [Cheng 2006]; the beta-gene of the catalytic subunit of protein kinase A encodes mRNAs that lack 99 bp due to loss of exon 4 lead to catalytically inactive proteins [Larsen 2008]; L205R (the mutation affects the kinetics of both Kemptide and ATP as substrates, decreasing the catalytic efficiency (kcat/KM) for each substrate by 12-fold and 4.5-fold, respectively. The L205R mutation has no effect on the potency of the inhibitor N-[2-(p-bromocinnamylamino)ethyl]-5-isoquinolinesulfonamide (H89), but causes a more than 250-fold loss in potency for cAMP-dependent protein kinase inhibitor(5-24)) [Luzi 2018]
Subunits in Homo sapiens: the enzyme consists of an N-terminal small lobe and a C-terminal large lobe giving the catalytic core a bean-like structure and stabilizing the enzyme [Biondi 2003]; monomer (1 x 40000, activated catalytic subunit Calpha1, 1 x 47000, activated catalytic subunit Cbeta2) [Orstavik 2005]; enzyme consists of 2 catalytic subunits bound to a regulatory subunit dimer of subunits RIalpha and RIIalpha, the catalytic subunits are released upon activation by cAMP, 2 isoforms of catalytic subunit C exist, subunits Calpha1 and Cbeta2, which can colocalize in 1 holoenzyme complex [Orstavik 2005]; oligomer [Piontek 2003]; monomer (1 * 41000, isolated recombinant catalytic subunit Cgamma from Sf9 cells, SDS-PAGE) [Zhang 2004]; determination of Stoke's radius of purified recombinant catalytic subunit Cgamma [Zhang 2004]; structure of the ternary PKA-substrate complex, overview [Cheng 2006]
Molecular weight in Homo sapiens: 41000 Da (1 * 41000, isolated recombinant catalytic subunit Cgamma from Sf9 cells, SDS-PAGE) [Zhang 2004]
pH optimum in Homo sapiens: 7.5 (assay at) [Kuznetsov 2004, Sewer 2003, D'Souza 2005]; 6.5 (assay at) [Orstavik 2005]; 7.4 (assay at) [Rapacciuolo 2003, Alfthan 2004, Zhang 2006, Tian 2004]; 7.6 (assay at) [Horner 2005]; 7 (assay at) [Zhang 2004]; 7.2 (assay at) [Humphries 2007]
Temperature optimum in Homo sapiens: 30 °C (assay at) [Soulsby 2005, Kuznetsov 2004, Sewer 2003, Alfthan 2004, D'Souza 2005, Horner 2005, Zhang 2006, Lee 2004, Tian 2004, Zhang 2004]; 37 °C (assay at) [Rapacciuolo 2003]
Stability in Homo sapiens: N-terminal and C-terminal extensions stabilize the catalytic core [Biondi 2003]
Storage in Homo sapiens: -70°C, purified recombinant catalytic subunit Cgamma, 0.5 M NaCl, 10 mM potassium phosphate, pH 6.9, 1 mM EDTA, 30% glycerol, on freeze-thaw cycle, stable up to one year [Zhang 2004]
Crystal structure in Homo sapiens: in complex with Mg2+ and beta,gamma-methyleneadenosine 5'-triphosphate, sitting drop vapor diffusion method, using 100 mM MES (pH 6.5), 5 mM dithiothreitol, and 15-20% (w/v) PEG 4000 at 4-14°C [Gerlits 2013]
Cloning in Homo sapiens: expression of the catalytic subunit C in HEK-293 cells [Alfthan 2004]; expressed in Neuro2a cells [Zhang 2006]; expression of His-tagged catalytic subunit Cgamma in Escherichia coli strain BL21(DE3), stable expression of catalytic subunit Cgamma in cAMP-resistant mouse Y1 adrenal mutant cell line, expression of catalytic subunit Cgamma in Spodoptera frugiperda Sf9 cells via baculovirus infection system [Zhang 2004]; expressed in Escherichia coli [Gerlits 2013]; expression in Escherichia coli [Luzi 2018]
Purification in Homo sapiens: recombinant His-tagged catalytic subunit Cgamma from Escherichia coli strain BL21(DE3) by nickel affinity chromatography, recombinant catalytic subunit Cgamma 273fold from Sf9 insect cells by adsorption chromatography and gel filtration [Zhang 2004]; HisTrap column chromatography [Gerlits 2013]
Application in Homo sapiens: medicine (hepatitis C virus infection activates PKA in a cAMP-dependent manner to promote virus release and transmission) [Farquhar 2008]
Names used in Homo sapiens: cAMP-dependent protein kinase, alpha-catalytic subunit [Agustin 2000, Desseyn 2000, Maldonado 1988]; cAMP-dependent protein kinase, beta-catalytic subunit [Beebe 1990]; cAMP-dependent protein kinase, gamma-catalytic subunit [Beebe 1990, Reinton 1998]; cAMP-dependent protein kinase [Biondi 2003, Soberg 2017]; PKA [Biondi 2003, Soulsby 2005, Kuznetsov 2004, Orstavik 2005, Rapacciuolo 2003, Piontek 2003, Sewer 2003, Alfthan 2004, Gardner 2004, D'Souza 2005, Horner 2005, Zhang 2006, Lee 2004, Tian 2004, Howe 2005, Zhang 2004, Conran 2007, Humphries 2007, Borthwick 2007, Cheng 2006, Taylor 2008, Larsen 2008, Islam 2008, Dammer 2008, Chatelier 2008]; PKA [Das 2008, Dai 2008, Desiniotis 2010, Huang 2016, Komal 2015, Takahashi 2017, Soberg 2017]; cyclic AMP-dependent protein kinase [Orstavik 2005, Alfthan 2004, Gardner 2004]; protein kinase A [Rapacciuolo 2003, Alfthan 2004, Kleiveland 2008, Larsen 2008, Islam 2008, Dammer 2008, Chatelier 2008, Das 2008, Dai 2008, Komal 2015, Soberg 2017]; type I protein kinase A [Viste 2005]; type II protein kinase A [Viste 2005]; cAMP-dependent protein kinase A [Zhang 2006, Liu 2015]; see also EC 2.7.11.26 [Zhang 2006]; protein kinase-A [Zhang 2006]; cyclic AMP-dependent protein kinase A [Lee 2004, Desiniotis 2010]; cAMP/protein kinase A [Borthwick 2007]; PKA type I (isoform) [Kleiveland 2008]; PKA type II (isoform) [Kleiveland 2008]; PKA type II [Farquhar 2008]; protein kinase A type II [Farquhar 2008]; PKA RIalpha (regulatory subunit I alpha of PKA) [Desiniotis 2010]; PKAc (catalytic subunit) [Gerlits 2013]; PRKACA (catalytic subunit) [Huang 2016]; PKA-I (isozyme) [Liu 2015]; PKA-II (isozyme) [Liu 2015]; PKACalpha [Sormus 2019]; PKA-Calpha [Madsen 2016]; 3',5'-cyclic adenosine monophosphate-dependent protein kinase [Soberg 2017]

References:
[Agustin 2000] Agustin, J.T.; Wilkerson, C.G.; Witman, G.B. The unique catalytic subunit of sperm cAMP-dependent protein kinase is the product of an alternative Calpha mRNA expressed specifically in spermatogenic cells (2000), Mol. Biol. Cell, 11, 3031-3044.
[Desseyn 2000] Desseyn, J.L.; Burton, K.A.; McKnight, G.S. Expression of a nonmyristylated variant of the catalytic subunit of protein kinase A during male germ-cell development (2000), Proc. Natl. Acad. Sci. USA, 97, 6433-6438.
[Maldonado 1988] Maldonado, F.; Hanks, S.K. A cDNA clone encoding human cAMP-dependent protein kinase catalytic subunit C alpha (1988), Nucleic Acids Res., 16, 8189-8190.
[Beebe 1990] Beebe, S.J.; Oyen, O.; Sandberg, M.; Froysa, A.; Hansson, V.; Jahnsen, T. Molecular cloning of a tissue-specific protein kinase (C gamma) from human testis--representing a third isoform for the catalytic subunit of cAMP-dependent protein kinase (1990), Mol. Endocrinol., 4, 465-475.
[Reinton 1998] Reinton, N.; Haugen, T.B.; Orstavik, S.; Skalhegg, B.S.; Hansson, V.; Jahnsen, T.; Tasken, K. The gene encoding the C gamma catalytic subunit of cAMP-dependent protein kinase is a transcribed retroposon (1998), Genomics, 49, 290-297.
[Biondi 2003] Biondi, R.M.; Nebreda, A.R. Signalling specificity of Ser/Thr protein kinases through docking-site-mediated interactions (2003), Biochem. J., 372, 1-13.
[Soulsby 2005] Soulsby, M.D.; Wojcikiewicz, R.J.H. The type III inositol 1,4,5-trisphosphate receptor is phosphorylated by cAMP-dependent protein kinase at three sites (2005), Biochem. J., 392, 493-497.
[Kuznetsov 2004] Kuznetsov, A.; Uri, A.; Raidaru, G.; Jarv, J. Kinetic analysis of inhibition of cAMP-dependent protein kinase catalytic subunit by the peptide-nucleoside conjugate AdcAhxArg6 (2004), Bioorg. Chem., 32, 527-535.
[Orstavik 2005] Orstavik, S.; Funderud, A.; Hafte, T.T.; Eikvar, S.; Jahnsen, T.; Skalhegg, B.S. Identification and characterization of novel PKA holoenzymes in human T lymphocytes (2005), FEBS J., 272, 1559-1567.
[Rapacciuolo 2003] Rapacciuolo, A.; Suvarna, S.; Barki-Harrington, L.; Luttrell, L.M.; Cong, M.; Lefkowitz, R.J.; Rockman, H.A. Protein kinase A and G protein-coupled receptor kinase phosphorylation mediates beta-1 adrenergic receptor endocytosis through different pathways (2003), J. Biol. Chem., 278, 35403-35411.
[Piontek 2003] Piontek, J.; Brandt, R. Differential and regulated binding of cAMP-dependent protein kinase and protein kinase C isoenzymes to gravin in human model neurons: evidence that gravin provides a dynamic platform for the localization of kinases during neuronal development (2003), J. Biol. Chem., 278, 38970-38979.
[Sewer 2003] Sewer, M.B.; Waterman, M.R. cAMP-dependent protein kinase enhances CYP17 transcription via MKP-1 activation in H295R human adrenocortical cells (2003), J. Biol. Chem., 278, 8106-8111.
[Alfthan 2004] Alfthan, K.; Heiska, L.; Gronholm, M.; Renkema, G.H.; Carpen, O. Cyclic AMP-dependent protein kinase phosphorylates merlin at serine 518 independently of p21-activated kinase and promotes merlin-ezrin heterodimerization (2004), J. Biol. Chem., 279, 18559-18566.
[Gardner 2004] Gardner, L.A.; Delos Santos, N.M.; Matta, S.G.; Whitt, M.A.; Bahouth, S.W. Role of the cyclic AMP-dependent protein kinase in homologous resensitization of the beta1-adrenergic receptor (2004), J. Biol. Chem., 279, 21135-21143.
[Viste 2005] Viste, K.; Kopperud, R.K.; Christensen, A.E.; Doskeland, S.O. Substrate enhances the sensitivity of type I protein kinase a to cAMP (2005), J. Biol. Chem., 280, 13279-13284.
[D'Souza 2005] D'Souza, T.; Agarwal, R.; Morin, P.J. Phosphorylation of claudin-3 at threonine 192 by cAMP-dependent protein kinase regulates tight junction barrier function in ovarian cancer cells (2005), J. Biol. Chem., 280, 26233-26240.
[Horner 2005] Horner, T.J.; Osawa, S.; Schaller, M.D.; Weiss, E.R. Phosphorylation of GRK1 and GRK7 by cAMP-dependent protein kinase attenuates their enzymatic activities (2005), J. Biol. Chem., 280, 28241-28250.
[Zhang 2006] Zhang, Y.; Li, H.L.; Wang, D.L.; Liu, S.J.; Wang, J.Z. A transitory activation of protein kinase-A induces a sustained tau hyperphosphorylation at multiple sites in N2a cells-imply a new mechanism in Alzheimer pathology (2006), J. Neural Transm., 2, 1-11.
[Lee 2004] Lee, H.; Rezai-Zadeh, N.; Seto, E. Negative regulation of histone deacetylase 8 activity by cyclic AMP-dependent protein kinase A (2004), Mol. Cell. Biol., 24, 765-773.
[Tian 2004] Tian, L.; Coghill, L.S.; McClafferty, H.; MacDonald, S.H.; Antoni, F.A.; Ruth, P.; Knaus, H.G.; Shipston, M.J. Distinct stoichiometry of BKCa channel tetramer phosphorylation specifies channel activation and inhibition by cAMP-dependent protein kinase (2004), Proc. Natl. Acad. Sci. USA, 101, 11897-11902.
[Howe 2005] Howe, A.K.; Baldor, L.C.; Hogan, B.P. Spatial regulation of the cAMP-dependent protein kinase during chemotactic cell migration (2005), Proc. Natl. Acad. Sci. USA, 102, 14320-14325.
[Zhang 2004] Zhang, W.; Morris, G.Z.; Beebe, S.J. Characterization of the cAMP-dependent protein kinase catalytic subunit Cgamma expressed and purified from sf9 cells (2004), Protein Expr. Purif., 35, 156-169.
[Conran 2007] Conran, N.; Almeida, C.B.; Lanaro, C.; Ferreira, R.P.; Traina, F.; Saad, S.T.; Costa, F.F. Inhibition of caspase-dependent spontaneous apoptosis via a cAMP-protein kinase A dependent pathway in neutrophils from sickle cell disease patients (2007), Br. J. Haematol., 139, 148-158.
[Humphries 2007] Humphries, K.M.; Pennypacker, J.K.; Taylor, S.S. Redox regulation of cAMP-dependent protein kinase signaling: kinase versus phosphatase inactivation (2007), J. Biol. Chem., 282, 22072-22079.
[Borthwick 2007] Borthwick, L.A.; McGaw, J.; Conner, G.; Taylor, C.J.; Gerke, V.; Mehta, A.; Robson, L.; Muimo, R. The formation of the cAMP/protein kinase A-dependent annexin 2 S100A10 complex with cystic fibrosis conductance regulator protein (CFTR) regulates CFTR channel function (2007), Mol. Biol. Cell, 18, 3388-3397.
[Cheng 2006] Cheng, Y.; Zhang, Y.; McCammon, J.A. How does activation loop phosphorylation modulate catalytic activity in the cAMP-dependent protein kinase: a theoretical study (2006), Protein Sci., 15, 672-683.
[Taylor 2008] Taylor, S.S.; Kim, C.; Cheng, C.Y.; Brown, S.H.; Wu, J.; Kannan, N. Signaling through cAMP and cAMP-dependent protein kinase: diverse strategies for drug design (2008), Biochim. Biophys. Acta, 1784, 16-26.
[Kleiveland 2008] Kleiveland, C.R.; Kassem, M.; Lea, T. Human mesenchymal stem cell proliferation is regulated by PGE2 through differential activation of cAMP-dependent protein kinase isoforms (2008), Exp. Cell Res., 314, 1831-1838.
[Larsen 2008] Larsen, A.C.; Kvissel, A.K.; Hafte, T.T.; Avellan, C.I.; Eikvar, S.; Rootwelt, T.; Orstavik, S.; Skalhegg, B.S. Inactive forms of the catalytic subunit of protein kinase A are expressed in the brain of higher primates (2008), FEBS J., 275, 250-262.
[Islam 2008] Islam, A.; Jones, H.; Hiroi, T.; Lam, J.; Zhang, J.; Moss, J.; Vaughan, M.; Levine, S.J. cAMP-dependent protein kinase A (PKA) signaling induces TNFR1 exosome-like vesicle release via anchoring of PKA regulatory subunit RIIbeta to BIG2 (2008), J. Biol. Chem., 283, 25364-25371.
[Dammer 2008] Dammer, E.B.; Sewer, M.B. Phosphorylation of CtBP1 by cAMP-dependent protein kinase modulates induction of CYP17 by stimulating partnering of CtBP1 and 2 (2008), J. Biol. Chem., 283, 6925-6934.
[Chatelier 2008] Chatelier, A.; Dahllund, L.; Eriksson, A.; Krupp, J.; Chahine, M. Biophysical properties of human Na v1.7 splice variants and their regulation by protein kinase A (2008), J. Neurophysiol., 99, 2241-2250.
[Farquhar 2008] Farquhar, M.J.; Harris, H.J.; Diskar, M.; Jones, S.; Mee, C.J.; Nielsen, S.U.; Brimacombe, C.L.; Molina, S.; Toms, G.L.; Maurel, P.; Howl, J.; Herberg, F.W.; van Ijzendoorn, S.C.; Balfe, P.; McKeating, J.A. Protein kinase A-dependent step(s) in hepatitis C virus entry and infectivity (2008), J. Virol., 82, 8797-8811.
[Das 2008] Das, P.; Ezashi, T.; Gupta, R.; Roberts, R.M. Combinatorial roles of protein kinase A, Ets2, and 3,5-cyclic-adenosine monophosphate response element-binding protein-binding protein/p300 in the transcriptional control of interferon-tau expression in a trophoblast cell line (2008), Mol. Endocrinol., 22, 331-343.
[Dai 2008] Dai, R.; Ali, M.K.; Lezcano, N.; Bergson, C. A crucial role for cAMP and protein kinase A in D1 dopamine receptor regulated intracellular calcium transients (2008), Neurosignals, 16, 112-123.
[Desiniotis 2010] Desiniotis, A.; Schaefer, G.; Klocker, H.; Eder, I.E. Enhanced antiproliferative and proapoptotic effects on prostate cancer cells by simultaneously inhibiting androgen receptor and cAMP-dependent protein kinase A (2010), Int. J. Cancer, 126, 775-789.
[Papa 2010] Papa, S.; Scacco, S.; De Rasmo, D.; Signorile, A.; Papa, F.; Panelli, D.; Nicastro, A.; Scaringi, R.; Santeramo, A.; Roca, E.; Trentadue, R.; Larizza, M. cAMP-dependent protein kinase regulates post-translational processing and expression of complex I subunits in mammalian cells (2010), Biochim. Biophys. Acta, 1797, 649-658.
[Gerlits 2013] Gerlits, O.; Waltman, M.J.; Taylor, S.; Langan, P.; Kovalevsky, A. Insights into the phosphoryl transfer catalyzed by cAMP-dependent protein kinase: an X-ray crystallographic study of complexes with various metals and peptide substrate SP20 (2013), Biochemistry, 52, 3721-3727.
[Huang 2016] Huang, S.; Li, Q.; Alberts, I.; Li, X. PRKX, a novel cAMP-dependent protein kinase member, plays an important role in development (2016), J. Cell. Biochem., 117, 566-573.
[Komal 2015] Komal, P.; Estakhr, J.; Kamran, M.; Renda, A.; Nashmi, R. cAMP-dependent protein kinase inhibits alpha7 nicotinic receptor activity in layer 1 cortical interneurons through activation of D1/D5 dopamine receptors (2015), J. Physiol., 593, 3513-3532.
[Liu 2015] Liu, Q.; Nguyen, E.; Doskeland, S.; Segal-Bendirdjian, E. cAMP-dependent protein kinase A (PKA)-mediated c-Myc degradation is dependent on the relative proportion of PKA-I and PKA-II isozymes (2015), Mol. Pharmacol., 88, 469-476.
[Sormus 2019] Sormus, T.; Lavogina, D.; Enkvist, E.; Uri, A.; Viht, K. Efficient photocaging of a tight-binding bisubstrate inhibitor of cAMP-dependent protein kinase (2019), Chem. Commun. (Camb.), 55, 11147-11150 .
[Luzi 2018] Luzi, N.M.; Lyons, C.E.; Peterson, D.L.; Ellis, K.C. Kinetics and inhibition studies of the L205R mutant of cAMP-dependent protein kinase involved in Cushings syndrome (2018), FEBS open bio, 8, 606-613 .
[Takahashi 2017] Takahashi, M.; Li, Y.; Dillon, T.J.; Stork, P.J. Phosphorylation of Rap1 by cAMP-dependent protein kinase (PKA) creates a binding site for KSR to sustain ERK activation by cAMP (2017), J. Biol. Chem., 292, 1449-1461 .
[Madsen 2016] Madsen, A.; Bjune, J.; Bjorkhaug, L.; Mellgren, G.; Sagen, J. The cAMP-dependent protein kinase downregulates glucose-6-phosphatase expression through RORalpha and SRC-2 coactivator transcriptional activity (2016), Mol. Cell. Endocrinol., 419, 92-101 .
[Soberg 2017] Soberg, K.; Moen, L.V.; Skalhegg, B.S.; Laerdahl, J.K. Evolution of the cAMP-dependent protein kinase (PKA) catalytic subunit isoforms (2017), PLoS ONE, 12, e0181091 .